Regulon: MetJ regulon
Organism: Serratia proteamaculans 568
Source: RegPrecise 3
Regulator type: Transcription factor
Regulation mode: repressor
Size: 26 genes in 18 operons
Method: comparative genomics reconstruction; positions are relative to the first gene's start codon
Biological process: Methionine metabolism; Methionine biosynthesis
Effector: S-adenosylmethionine
Regulator family: MetJ
Regulator locus tag: Spro_4787
Regulog: MetJ - Enterobacteriales

Regulated operons:
- metE2. Site: AGACGTCT-(0)-GGATGTCC at -97 (score 6.8). Genes: metE2 (Spro_1044): Methionine synthase II, vitamin-B12 independent (EC 2.1.1.14).
- mmuP-mmuM. Site: AGCTGTTT-(0)-AGACGTCT at -32 (score 6.7). Genes: mmuP (Spro_3470): S-methylmethionine transporter; mmuM (Spro_3471): Homocysteine S-methyltransferase (EC 2.1.1.10).
- mtnA. Site: GGACGTCT-(0)-ATACATCC at -80 (score 5.8). Genes: mtnA (Spro_0945): Methylthioribose-1-phosphate isomerase (EC 5.3.1.23).
- mtnB-mtnC-mtnD. Site: AGACGCTT-(0)-AGATGGCT at -88 (score 6.1). Genes: mtnB (Spro_0942): Methylthioribulose-1-phosphate dehydratase (EC 4.2.1.109); mtnC (Spro_0943): 2,3-diketo-5-methylthiopentyl-1-phosphate enolase-phosphatase (EC 3.1.3.77); mtnD (Spro_0944): 1,2-dihydroxy-3-keto-5-methylthiopentene dioxygenase (EC 1.13.11.54).
- metJ. Site: GGACATCT-(0)-AAACTTCT at -240 (score 5.9). Genes: metJ (Spro_4787): S-adenosylmethionine-responsive transcriptional repressor MetJ.
- metA. Site: AGAAGTCT-(0)-AAACGTTT at -40 (score 7). Genes: metA (Spro_4504): Homoserine O-succinyltransferase (EC 2.3.1.46).
- metE. Site: AAACATCT-(0)-GGACGGCT at -33 (score 6.2). Genes: metE (Spro_0242): 5-methyltetrahydropteroyltriglutamate--homocysteine methyltransferase (EC 2.1.1.14).
- mtnK. Site: GGATGTAT-(0)-AGACGTCC at -79 (score 6.6). Genes: mtnK (Spro_0946): 5-methylthioribose kinase (EC 2.7.1.100).
- metN-metI-metQ. Site: GGACGTCT-(0)-AGACGCCT at -96 (score 6.7). Genes: metN (Spro_3753): Methionine ABC transporter ATP-binding protein; metI (Spro_3754): Methionine ABC transporter permease protein; metQ (Spro_3755): Methionine ABC transporter substrate-binding protein.
- metR. Site: AGCCGTCC-(0)-AGATGTTT at -88 (score 6.2). Genes: metR (Spro_0241): Homocysteine-responsive transcriptional regulator of methionine metabolism, LysR family.
- metB-metL. Site: AGATGTCC-(0)-AGATGTAT at -85 (score 6.8). Genes: metB (Spro_4786): Cystathionine gamma-synthase (EC 2.5.1.48); metL (Spro_4785): Aspartokinase (EC 2.7.2.4) / Homoserine dehydrogenase (EC 1.1.1.3).
- metF. Site: AGACGTCT-(0)-AAACGTAT at -68 (score 7.3). Genes: metF (Spro_4784): 5,10-methylenetetrahydrofolate reductase (EC 1.5.1.20).
- metC. Site: AAACGTCT-(0)-GGATGGCT at -89 (score 6.5). Genes: metC (Spro_4212): Cystathionine beta-lyase (EC 4.4.1.8).
- mtnX-mtnY. Site: AAACACCT-(0)-AAACGTCT at -28 (score 6.1). Genes: mtnX (Spro_3218): Predicted methylthioribose ABC transporter, ATP-binding protein; mtnY (Spro_3219): Predicted methylthioribose ABC transporter, permease protein.
- mccA-mccB. Site: AAACGGCT-(0)-GCACATCT at -170 (score 5.2). Genes: mccA (Spro_1627): Cystathionine beta-synthase (EC 4.2.1.22); mccB (Spro_1626): Cystathionine gamma-lyase (EC 4.4.1.1).
- btuB. Site: AGCAGTCT-(0)-AGACATCT at -307 (score 6.2). Genes: btuB (Spro_4770): TonB-dependent outer membrane transporter for vitamin B12.
- metK. Site: AGACGTCC-(0)-AGATGTTA at -177 (score 5.9). Genes: metK (Spro_3974): S-adenosylmethionine synthetase (EC 2.5.1.6).
- mtnE. Site: AGCCATCT-(0)-AAGCGTCT at -82 (score 5.6). Genes: mtnE (Spro_0941): Methionine aminotransferase.
